Organism: Methanococcus maripaludis (strain C6 / ATCC BAA-1332)

Member: Probable GTP 3',8-cyclase, gene moaA (MmarC6_0322), UniProt A9A661, EC 4.1.99.22
  GTP + AH2 + S-adenosyl-L-methionine = (8S)-3',8-cyclo-7,8-dihydroguanosine 5'-triphosphate + 5'-deoxyadenosine + L-methionine + A + H(+) [RHEA:49576]
  Cofactors: [4Fe-4S] cluster
  Evidence for the pathway: by sequence model

Pathway: molybdopterin biosynthesis (cofactor biosynthesis) in Methanococcus maripaludis (strain C6 / ATCC BAA-1332).
